Breakdown of the sulfosugars sulfoquinovose and sulfofucose
Tandem sulfofucolytic-sulfolactate sulfolyase pathway for catabolism of the rare sulfosugar sulfofucose. Adam W. E. Stewart, et al. mBio. 2025 Sep;16(9). PMC12421959, F1

Breakdown of the sulfosugars sulfoquinovose and sulfofucose. (a) Degradation of sulfoquinovose to sulfoacetaldehyde (SA) or sulfolactaldehyde (SLA) by sulfoglycolysis (sulfoglycolytic Embden−Meyerhof−Parnas [sulfoEMP]; sulfoglycolytic Entner−Doudoroff [sulfo-ED]; sulfoglycolytic sulfofructose transaldolase [sulfo-SFT]; and sulfoglycolytic transketolase [sulfo-TK] pathways) or sulfolysis to sulfite (sulfolytic SQ monooxygenase [sulfo-SMO] and sulfolytic SQ dioxygenase [sulfo-SDO] pathways). (b) Sulfofucose has been identified in glycoconjugates from algae and archaea; this work discloses a two-phase sulfofucolysis−biomineralization breakdown pathway
